KCNMA1: pathway-derived functional interactions
Reactome functional interaction network. Organism: Homo sapiens.

- KCNMA1 is acted on by [catalysis] PRKG1, PRKG2.
- KCNMA1 is functionally linked, without direction, to [same complex] KCNMB1, KCNMB2, KCNMB3, KCNMB4, LRRC52.